Unassigned in Salmonella enterica subsp. enterica serovar Typhimurium str. LT2
Subsystem of OptFlux repository model iRR1083, a genome-scale metabolic model of Salmonella enterica subsp. enterica serovar Typhimurium str. LT2. It holds 14 reactions and 14 genes.

1. 5 deoxyadenosine nuclosidase (5DOAN)
   5 Deoxyadenosine + H2O -> 5 deoxyribose + Adenine  (cytosol)
   Genes: pfs

2. Biotin sulfoxide reductase (BSORx)
   d biotin d sulfoxide + H + Nicotinamide adenine dinucleotide reduced -> Biotin + H2O + NAD+  (cytosol)
   Genes: bisC

3. Biotin sulfoxide reductase (BSORy), EC 1.-.-.-
   d biotin d sulfoxide + H + Nicotinamide adenine dinucleotide phosphate reduced -> Biotin + H2O + NADP+  (cytosol)
   Genes: bisC

4. catalase (CAT), EC 1.11.1.6
   2 Hydrogen peroxide -> 2 H2O + O2  (cytosol)
   Genes: katE or katG or STM1731

5. carbonate dehydratase HCO3 equilibration reaction (HCO3E), EC 4.2.1.1
   CO2 + H2O <-> H + Bicarbonate  (cytosol)
   Genes: yadF

6. nitric oxide deoxygenase (NODO)
   Nicotinamide adenine dinucleotide phosphate reduced + 2 Nitric oxide NO + 2 O2 -> H + NADP+ + 2 Nitrate  (cytosol)
   Genes: hmpA

7. nitric oxide deoxygenase (NODOx), EC 1.14.12.17
   Nicotinamide adenine dinucleotide reduced + 2 Nitric oxide NO + 2 O2 -> H + NAD+ + 2 Nitrate  (cytosol)
   Genes: hmpA

8. Selenophosphate synthase (SELNPS), EC 2.7.9.3
   ATP + H2O + Selenide HSe -> AMP + Phosphate + Selenophosphate  (cytosol)
   Genes: selD

9. superoxide dismutase (SOD), EC 1.15.1.1
   2 H + 2 Superoxide -> Hydrogen peroxide + O2  (cytosol)
   Genes: sodA or sodB

10. superoxide dismutase extracellular (SODe)
   2 H + 2 Superoxide -> Hydrogen peroxide + O2  (extra_organism)
   Genes: sodC or sodC

11. thiosulfate sulfurtransferase (TSULST), EC 2.8.1.1
   cyanide HCN + Thiosulfate -> H + Sulfite + Thiocyanate CNS  (cytosol)
   Genes: glpE

12. formaldehyde dehydrogenase (FALDH), EC 1.2.1.1
   Formaldehyde + Reduced glutathione + NAD+ <-> S Formylglutathione + H + Nicotinamide adenine dinucleotide reduced  (cytosol)
   Genes: STM1627

13. S Formylglutathione hydralase (SFGTH), EC 3.1.2.12
   S Formylglutathione + H2O <-> Formate + Reduced glutathione + H  (cytosol)
   Genes: yeiG

14. nitrosolylation of glutathione (NITGTHN)
   Reduced glutathione + Nitric oxide NO -> H + S Nitrosoglutathione  (cytosol)

Genes: pfs, bisC, katE, katG, STM1731, STM1627, yadF, hmpA, selD, yeiG, sodA, sodB, sodC, glpE